Compound: Evodone
KEGG compound C09858

## Properties
  Formula: C10H12O2
  Exact mass: 164.0837
  Mol weight: 164.2011

## Classification
  Phytochemical compounds > Terpenoids > Monoterpenoids (C10) > Cyclic monoterpenes

## Cross-references
  CAS: 529-63-5
  PubChem: 12044
  ChEBI: 4949
  KNApSAcK: C00003044
  3DMET: B03327
  NIKKAJI: J13.884C
